Organism: Rattus norvegicus
Source: PhosphoSitePlus regulatory sites

Modified sites with a known effect (4):
- S312 phosphorylation: YAKEMKEsAARLLQE | domain CaMBD | function: activity, inhibited | PMID 15243742
- T327 phosphorylation: AWMYYKHtRRKDSRA | domain CaMBD | function: activity, inhibited | PMID 15243742
- S332 phosphorylation: KHTRRKDsRAARRHQ | domain CaMBD | function: activity, inhibited | protein binding: Calmodulin (disrupted) | note: inhibits channel current, inhibits Ca++ influx | PMID 15243742; 25274816
- T348 phosphorylation: KMLAAIHtFRQVRLK | domain CaMBD | function: activity, inhibited | PMID 15243742

Protein: Kcnn4 (potassium calcium-activated channel subfamily N member 4)
Protein type: Channel, potassium; Membrane protein, integral; Membrane protein, multi-pass
UniProt: Q9QYW1
